resorcinol bis(diphenylphosphate)
Homo sapiens, Comparative Toxicogenomics Database, MeSH C000592165

Effects on cell and tissue processes:
- resorcinol bis(diphenylphosphate) results in increased positive regulation of cell population proliferation, in MCF-7 Cells (PMID 37827210)
